Pathway figure: Interaction between gut microbiota, immune system and tryptophan metabolism in brain tumor development
Paper: The Gut Microbiota, Kynurenine Pathway, and Immune System Interaction in the Development of Brain Cancer. Mona Dehhaghi, et al. Front Cell Dev Biol. 2020;8:562812. PMC7710763, F1
Automatic matches of the figure's words to Homo sapiens gene names (unchecked): SLC7A11, IL2, ATF4, SLC1A4, IL6, SLC1A5, IL10, IL1B, EGF, IDO1, STAT1, AHR, ARNT, CD4

Caption: Interaction between gut microbiota, immune system and tryptophan metabolism in brain tumor development. The gut microbiota can influence the brain tumor cells proliferation and metastasis through direct and indirect regulation of tryptophan and arginine metabolism, inflammatory cytokine production, release of short chain fatty acids, aryl hydrocarbon receptor modulation, microglia maturation, and T cell proliferation. AhR, aryl hydrocarbon receptor; Arg, arginine; ARNT, AhR nuclear translocator; ATF4, activating transcription factor 4; eIF2α, eukaryotic initiation factor 2α (eIF2 α); GCN2, general control nonderepressible-2; HDAC, histone deacetylase; MDSCs, myeloid-derived suppressor cells; ROS, reactive oxygen species; SCFAs, short chain fatty acids; STAT, signal transducer and activator of transcription.
